PCDHGB7
Type: protein
Organism: Homo sapiens
Identifier: Q9Y5F8
Protein name: Protocadherin gamma-B7

Curated causal relations that act on it:
PCDHA10 (Protocadherin alpha-10) up-regulates the activity of PCDHGB7 by binding.
  Evidence (PMID 16697637; Homo sapiens, central nervous system): The clustered protocadherins comprise the largest subfamily of the cadherin superfamily and are predominantly expressed in the nervous system. Pcdh-alpha proteins interact with beta1-integrin to promote cell adhesion. They also form oligomers with Pcdh-gamma proteins at the same membrane sites.

PCDHA2 (Protocadherin alpha-2) up-regulates the activity of PCDHGB7 by binding.
  Evidence (PMID 16697637; Homo sapiens, central nervous system): The clustered protocadherins comprise the largest subfamily of the cadherin superfamily and are predominantly expressed in the nervous system. Pcdh-alpha proteins interact with beta1-integrin to promote cell adhesion. They also form oligomers with Pcdh-gamma proteins at the same membrane sites.